Data on one enzyme class from the literature (BRENDA) (part 3 of 5)
Reaction: acetyl-CoA + kanamycin-B = CoA + N6'-acetylkanamycin-B

IC50:
- 0.00041 mM for Au3+ (substrate amikacin, pH 6.6, 25°C); Pseudomonas aeruginosa [Li 2015]
- 0.00041 mM for Cd2+ (substrate amikacin, pH 6.6, 25°C); Pseudomonas aeruginosa [Li 2015]
- 0.0028 mM for Cu2+ (pH not specified in the publication, temperature not specified in the publication); Klebsiella pneumoniae [Chiem 2015]
- 0.0052 mM for Zn2+ (substrate tobramicin, pH 6.6, 25°C); Staphylococcus aureus [Li 2015]
- 0.0078 mM for Zn2+ (substrate sisomicin, pH 6.6, 25°C); Pseudomonas aeruginosa [Li 2015]
- 0.012 mM for 2-[5-[(4,6-dioxo-1,3-diphenyl-2-thioxotetrahydro-5(2H)-pyrimidinylidene)methyl]-2-furyl]benzoic acid (substrate kanamycin A, pH 7.5, temperature not specified in the publication); Escherichia coli [Lin 2013]
- 0.015 mM for 4-[(2-[[1-(3-methylphenyl)-4,6-dioxo-2-thioxotetrahydro-5(2H)-pyrimidinylidene]methyl]phenoxy)methyl]benzoic acid (substrate kanamycin A, pH 7.5, temperature not specified in the publication); Escherichia coli [Lin 2013]
- 0.015 mM for Zn2+ (pH not specified in the publication, temperature not specified in the publication); Acinetobacter baumannii [Lin 2014]
- 0.016 mM for 4-[(2-[[1-(3-methylphenyl)-4,6-dioxo-2-thioxotetrahydro-5(2H)-pyrimidinylidene]methyl]phenoxy)methyl]benzoic acid (substrate acetyl-CoA, pH 7.5, temperature not specified in the publication); Escherichia coli [Lin 2013]
- 0.0349 mM for 1-[3-(2-aminoethyl)benzyl]-3-(piperidin-1-ylmethyl)pyrrolidin-3-ol (substrate amikacin, pH not specified in the publication, temperature not specified in the publication); Escherichia coli [Chiem 2016]
- 0.035 mM for 2-[5-[(4,6-dioxo-1,3-diphenyl-2-thioxotetrahydro-5(2H)-pyrimidinylidene)methyl]-2-furyl]benzoic acid (substrate acetyl-CoA, pH 7.5, temperature not specified in the publication); Escherichia coli [Lin 2013]
- 0.0397 mM for 1-[3-(2-aminoethyl)benzyl]-3-(piperidin-1-ylmethyl)pyrrolidin-3-ol (substrate kanamycin A, pH not specified in the publication, temperature not specified in the publication); Escherichia coli [Chiem 2016]
- 0.041 mM for Zn2+ (substrate sisomicin, pH 6.6, 25°C); Staphylococcus aureus [Li 2015]

KM:
- 0.00027 mM for kanamycin B (AAC(6')-Ib, wild type); Escherichia coli [Vetting 2008]
- 0.0003 mM for isepamicin (reaction with AAC (6?)-Ib' domain); Pseudomonas aeruginosa [Kim 2007]
- 0.00038 mM for dibekacin (pH 8.0, 30°C); Streptomyces albulus [Hamano 2004]
- 0.00052 mM for neomycin B (pH 8.0, 30°C); Streptomyces albulus [Hamano 2004]
- 0.00055 mM for amikacin (full length enzyme, pH 7.5, 25°C); Serratia marcescens [Green 2013]
- 0.001 mM for amikacin (reaction with AAC (6?)-Ib' domain); Pseudomonas aeruginosa [Kim 2007]
- 0.001 mM for kanamycin A (pH 6.0); Pseudomonas aeruginosa [Meyer 1985]
- 0.001 mM for kanamycin A (pH 7.5); Serratia marcescens [Meyer 1985]
- 0.001 mM for kanamycin A (reaction with AAC (6?)-Ib' domain); Pseudomonas aeruginosa [Kim 2007]
- 0.001 mM for netilmicin (reaction with AAC (6?)-Ib' domain); Pseudomonas aeruginosa [Kim 2007]
- 0.0012 mM for neomycin (reaction with AAC (6?)-Ib' domain); Pseudomonas aeruginosa [Kim 2007]
- 0.00177 mM for netilmicin (full length enzyme, pH 7.5, 25°C); Serratia marcescens [Green 2013]
- 0.00202 mM for kanamycin (full length enzyme, pH 7.5, 25°C); Serratia marcescens [Green 2013]
- 0.0022 mM for sisomicin (full length enzyme, pH 7.5, 25°C); Serratia marcescens [Green 2013]
- 0.0029 mM for tobramicin (S 0.5 value, Hill coefficient 2.12, pH 8.0, 37°C); Acinetobacter baumannii [Stogios 2017]
- 0.003 mM for dibekacin (reaction with AAC (6?)-Ib' domain); Pseudomonas aeruginosa [Kim 2007]
- 0.00324 mM for sisomicin (pH 8.0, 30°C); Streptomyces albulus [Hamano 2004]
- 0.0033 mM for acetyl-CoA (pH 6.0, 37°C, mutant enzyme L76A); Enterococcus faecium [Draker 2004]
- 0.00353 mM for tobramycin (pH 8.0, 30°C); Streptomyces albulus [Hamano 2004]
- 0.0037 mM for tobramycin (wild-type enzyme); Enterococcus faecium [Chu 2008]
- 0.00387 mM for netilmicin (isolated AAC(6') domain, pH 7.5, 25°C); Serratia marcescens [Green 2013]
- 0.0039 mM for neomycin (wild-type enzyme); Enterococcus faecium [Chu 2008]
- 0.004 mM for sisomicin (pH not specified in the publication, temperature not specified in the publication); Stenotrophomonas maltophilia [Tada 2014]
- 0.004 mM for tobramycin; Escherichia coli, Moraxella sp. [Le Goffic 1974]
- 0.0041 mM for acetyl-CoA (pH 6.0, 37°C, mutant enzyme Y147F); Enterococcus faecium [Draker 2004]
- 0.00434 mM for amikacin (pH 8.0, 30°C); Streptomyces albulus [Hamano 2004]
- 0.0047 mM for acetyl-CoA (pH 6.0, 37°C, mutant enzyme Y147A); Enterococcus faecium [Draker 2004]
- 0.0049 mM for sisomicin (isolated AAC(6') domain, pH 7.5, 25°C); Serratia marcescens [Green 2013]
- 0.005 mM for kanamycin A (pH 6.0); Pseudomonas aeruginosa [Meyer 1985]
- 0.00504 mM for gentamicin (full length enzyme, pH 7.5, 25°C); Serratia marcescens [Green 2013]
- 0.0053 mM for acetyl-CoA (AAC(6')-Ib-cr variant); Escherichia coli [Vetting 2008]
- 0.0053 mM for neomycin (pH 6.0, 37°C, wild-type enzyme); Enterococcus faecium [Draker 2004]
- 0.00531 mM for neomycin C (pH 6.0, 37°C); Enterococcus faecium [Wright 1997]
- 0.0058 mM for neamine (pH 6.0, 37°C, wild-type enzyme); Enterococcus faecium [Draker 2004]
- 0.00582 mM for neamine (pH 6.0, 37°C); Enterococcus faecium [Wright 1997]
- 0.0059 mM for arbekacin (S 0.5 value, Hill coefficient 2.5, pH 8.0, 37°C); Acinetobacter baumannii [Stogios 2017]
- 0.006 mM for kanamycin A (pH 7.5); Serratia marcescens [Meyer 1985]
- 0.006 mM for netilmicin (mutant enzyme C109A); Salmonella enterica [Magnet 2001]
- 0.0062 mM for ribostamycin (S 0.5 value, Hill coefficient 1.92, pH 8.0, 37°C); Acinetobacter baumannii [Stogios 2017]
- 0.00638 mM for netilmicin (pH 6.0, 37°C); Enterococcus faecium [Wright 1997]
- 0.0067 mM for kanamycin B (AAC(6')-Ib-cr variant); Escherichia coli [Vetting 2008]
- 0.0073 mM for acetyl-CoA (pH 6.0, 37°C, mutant enzyme H74A); Enterococcus faecium [Draker 2004]
- 0.0074 mM for kanamycin A (pH 8.0, 30°C); Streptomyces albulus [Hamano 2004]
- 0.0074 mM for neomycin C (S 0.5 value, Hill coefficient 1.43, pH 8.0, 37°C); Acinetobacter haemolyticus [Stogios 2017]
- 0.0079 mM for neomycin C (S 0.5 value, Hill coefficient 2.05, pH 8.0, 37°C); Acinetobacter baumannii [Stogios 2017]
- 0.0079 mM for tobramycin (full length enzyme, pH 7.5, 25°C); Serratia marcescens [Green 2013]
- 0.008 mM for kanamycin; Moraxella sp. [Le Goffic 1974]
- 0.008 mM for netilmicin (wild-type enzyme); Salmonella enterica [Magnet 2001]
- 0.0082 mM for gentamicin C (wild-type enzyme); Enterococcus faecium [Chu 2008]
- 0.0083 mM for gentamicin (reaction with AAC (6?)-Ib' domain); Pseudomonas aeruginosa [Kim 2007]
- 0.0087 mM for gentamicin (S 0.5 value, Hill coefficient 1.84, pH 8.0, 37°C); Acinetobacter baumannii [Stogios 2017]
- 0.009 mM for acetyl-CoA (reaction with AAC (6?)-Ib' domain); Pseudomonas aeruginosa [Kim 2007]
- 0.00908 mM for ribostamycin (pH 6.0, 37°C); Enterococcus faecium [Wright 1997]
- 0.0091 mM for ribostamycin (pH 6.0, 37°C, wild-type enzyme); Enterococcus faecium [Draker 2004]
- 0.0098 mM for dibekacin (S 0.5 value, Hill coefficient 1.42, pH 8.0, 37°C); Acinetobacter baumannii [Stogios 2017]
- 0.01 mM for acetyl-CoA (reaction with tobramycin); Salmonella enterica [Magnet 2001]
- 0.01 mM for neomycin (pH not specified in the publication, temperature not specified in the publication); Stenotrophomonas maltophilia [Tada 2014]
- 0.0105 mM for sisomicin (S 0.5 value, Hill coefficient 1.93, pH 8.0, 37°C); Acinetobacter baumannii [Stogios 2017]
- 0.0114 mM for amikacin (pH 6.0, 37°C, mutant enzyme L76A); Enterococcus faecium [Draker 2004]
- 0.0114 mM for kanamycin A (wild-type enzyme); Enterococcus faecium [Chu 2008]
- 0.0117 mM for sisomicin (pH 6.0, 37°C); Enterococcus faecium [Wright 1997]
- 0.0118 mM for ribostamycin (S 0.5 value, Hill coefficient 1.96, pH 8.0, 37°C); Acinetobacter haemolyticus [Stogios 2017]
- 0.012 mM for kanamycin A (pH 7.5); Serratia marcescens [Kim 2006]
- 0.012 mM for kanamycin B (S 0.5 value, Hill coefficient 2.30, pH 8.0, 37°C); Acinetobacter baumannii [Stogios 2017]
- 0.012 mM for sisomicin (pH not specified in the publication, temperature not specified in the publication); Serratia marcescens [Tada 2016]
- 0.012 mM for sisomicin (wild-type enzyme); Salmonella enterica [Magnet 2001]
- 0.0131 mM for amikacin (pH 6.0, 37°C); Enterococcus faecium [Wright 1997]
- 0.0131 mM for amikacin (pH 6.0, 37°C, wild-type enzyme); Enterococcus faecium [Draker 2004]
- 0.0139 mM for arbekacin (S 0.5 value, Hill coefficient 2.19, pH 8.0, 37°C); Acinetobacter haemolyticus [Stogios 2017]
- 0.014 mM for butirosin (pH 6.0, 37°C); Enterococcus faecium [Wright 1997]
- 0.014 mM for neomycin C (wild-type enzyme); Salmonella enterica [Magnet 2001]
- 0.0143 mM for gentamicin (isolated AAC(6') domain, pH 7.5, 25°C); Serratia marcescens [Green 2013]
- 0.0144 mM for kanamycin A (pH 6.0, 37°C, mutant enzyme H74A); Enterococcus faecium [Draker 2004]
- 0.0148 mM for tobramycin (isolated AAC(6') domain, pH 7.5, 25°C); Serratia marcescens [Green 2013]
- 0.015 mM for gentamicin (pH 7.5); Serratia marcescens [Kim 2006]
- 0.0158 mM for acetyl-CoA (wild-type enzyme); Enterococcus faecium [Chu 2008]
- 0.016 mM for kanamycin (isolated AAC(6') domain, pH 7.5, 25°C); Serratia marcescens [Green 2013]
- 0.016 mM for ribostamycin (full length enzyme, pH 7.5, 25°C); Serratia marcescens [Green 2013]
- 0.016 mM for tobramycin (pH not specified in the publication, temperature not specified in the publication); Stenotrophomonas maltophilia [Tada 2014]
- 0.0161 mM for n-propionyl-CoA (pH 8.0, 30°C, cosubstrate: sisomycin); Streptomyces albulus [Hamano 2004]
- 0.0168 mM for sisomicin (S 0.5 value, Hill coefficient 2.04, pH 8.0, 37°C); Acinetobacter haemolyticus [Stogios 2017]
- 0.017 mM for acetyl-CoA (pH 7.5, 37°C, mutant AAC(6')-Ie D99E); Enterococcus sp. [Boehr 2003]
- 0.017 mM for acetyl-CoA (reaction with tobramycin, mutant enzyme C109A); Salmonella enterica [Magnet 2001]
- 0.017 mM for kanamycin B (mutant enzyme C109A); Salmonella enterica [Magnet 2001]
- 0.0173 mM for butirosin A (S 0.5 value, Hill coefficient 1.77, pH 8.0, 37°C); Acinetobacter haemolyticus [Stogios 2017]
- 0.0176 mM for gentamicin (S 0.5 value, Hill coefficient 2.05, pH 8.0, 37°C); Acinetobacter haemolyticus [Stogios 2017]
- 0.0182 mM for neomycin (pH 6.0, 37°C, mutant enzyme H74A); Enterococcus faecium [Draker 2004]
- 0.0183 mM for 2'-N-ethylnetilmicin (S 0.5 value, Hill coefficient 2.28, pH 8.0, 37°C); Acinetobacter haemolyticus [Stogios 2017]
- 0.0187 mM for acetyl-CoA (pH 8.0, 30°C, cosubstrate: sisomycin); Streptomyces albulus [Hamano 2004]
- 0.0189 mM for kanamycin B (pH 6.0, 37°C); Enterococcus faecium [Wright 1997]
- 0.019 mM for neomycin (pH 6.0, 37°C, mutant enzyme L76A); Enterococcus faecium [Draker 2004]
- 0.0195 mM for propionyl-CoA (pH 6.0, 37°C); Enterococcus faecium [Wright 1997]
- 0.0199 mM for kanamycin A (pH 6.0, 37°C); Enterococcus faecium [Wright 1997]
- 0.0199 mM for kanamycin A (pH 6.0, 37°C, wild-type enzyme); Enterococcus faecium [Draker 2004]
- 0.02 mM for neomycin B (AAC(6')-Ib, wild type); Escherichia coli [Vetting 2008]
- 0.021 mM for acetyl-CoA (K 0.5 value, Hill coefficient 1.77, pH 7.5, 25°C); uncultured bacterium [Xu 2017]
- 0.0214 mM for ribostamycin (pH 6.0, 37°C, mutant enzyme L76A); Enterococcus faecium [Draker 2004]
- 0.0216 mM for butirosin A (S 0.5 value, Hill coefficient 2.03, pH 8.0, 37°C); Acinetobacter baumannii [Stogios 2017]
- 0.022 mM for gentamycin (K 0.5 value, Hill coefficient 3.14, pH 7.5, 25°C); uncultured bacterium [Xu 2017]
- 0.022 mM for tobramicin (S 0.5 value, Hill coefficient 1.21, pH 8.0, 37°C); Acinetobacter haemolyticus [Stogios 2017]
- 0.022 mM for tobramycin; Escherichia coli [Le Goffic 1974]
- 0.022 mM for tobramycin (pH 6.0, 37°C); Enterococcus faecium [Wright 1997]
- 0.022 mM for tobramycin (pH 6.0, 37°C, wild-type enzyme); Enterococcus faecium [Draker 2004]
- 0.0223 mM for gentamicin B (pH 6.0, 37°C); Enterococcus faecium [Wright 1997]
- 0.0224 mM for neamine (pH 6.0, 37°C, mutant enzyme L76A); Enterococcus faecium [Draker 2004]
- 0.023 mM for neomycin (full length enzyme, pH 7.5, 25°C); Serratia marcescens [Green 2013]
- 0.023 mM for netilmicin (pH not specified in the publication, temperature not specified in the publication); Serratia marcescens [Tada 2016]
- 0.0235 mM for acetyl-CoA (pH 6.0, 37°C); Enterococcus faecium [Wright 1997]
- 0.0235 mM for acetyl-CoA (pH 6.0, 37°C, wild-type enzyme); Enterococcus faecium [Draker 2004]
- 0.024 mM for dibekacin (pH not specified in the publication, temperature not specified in the publication); Stenotrophomonas maltophilia [Tada 2014]
- 0.0254 mM for fortimicin A (pH 7.5, 37°C, wild-type AAC(6')-Ie); Enterococcus sp. [Boehr 2003]
- 0.0257 mM for kanamycin A (pH 6.0, 37°C, mutant enzyme L76A); Enterococcus faecium [Draker 2004]
- 0.0259 mM for dibekacin (S 0.5 value, Hill coefficient 1.26, pH 8.0, 37°C); Acinetobacter haemolyticus [Stogios 2017]
- 0.026 mM for tobramycin (mutant enzyme C109A); Salmonella enterica [Magnet 2001]
- 0.026 mM for tobramycin (pH 7.5, 37°C); Staphylococcus epidermidis [Culebras 1996]
- 0.028 mM for tobramycin (K 0.5 value, Hill coefficient 2.3, pH 7.5, 25°C); uncultured bacterium [Xu 2017]
- 0.028 mM for tobramycin (pH not specified in the publication, temperature not specified in the publication); Serratia marcescens [Tada 2016]
- 0.029 mM for kanamycin B (S 0.5 value, Hill coefficient 1.93, pH 8.0, 37°C); Acinetobacter haemolyticus [Stogios 2017]
- 0.029 mM for neomycin (pH 6.0, 37°C, mutant enzyme E72A); Enterococcus faecium [Draker 2004]
- 0.03 mM for dibekacin (wild-type enzyme); Salmonella enterica [Magnet 2001]
- 0.03 mM for kanamycin (pH not specified in the publication, temperature not specified in the publication); Stenotrophomonas maltophilia [Tada 2014]
- 0.031 mM for kanamycin A (pH 7.5, 37°C, wild-type AAC(6')-Ie); Enterococcus sp. [Boehr 2003]
- 0.032 mM for amikacin (pH not specified in the publication, temperature not specified in the publication); Stenotrophomonas maltophilia [Tada 2014]
- 0.0321 mM for neomycin (isolated AAC(6') domain, pH 7.5, 25°C); Serratia marcescens [Green 2013]
- 0.035 mM for acetyl-CoA (AAC(6')-Ib, wild type); Escherichia coli [Vetting 2008]
- 0.036 mM for amikacin (pH 7.5, 37°C); Staphylococcus epidermidis [Culebras 1996]
- 0.036 mM for arbekacin (pH not specified in the publication, temperature not specified in the publication); Stenotrophomonas maltophilia [Tada 2014]
- 0.036 mM for dibekacin (pH 6.0, 37°C); Enterococcus faecium [Wright 1997]
- 0.036 mM for netilmicin (pH 7.5); Serratia marcescens [Kim 2006]
- 0.0369 mM for tobramycin (pH 6.0, 37°C, mutant enzyme H74A); Enterococcus faecium [Draker 2004]
- 0.038 mM for acetyl-CoA (pH 7.5, 37°C,wild-type AAC(6')-Ie); Enterococcus sp. [Boehr 2003]
- 0.038 mM for poly-L-Lys (pH 7.5, 37°C); Enterococcus faecium [Wybenga-Groot 1999]
- 0.038 mM for sisomicin (K 0.5 value, Hill coefficient 4.39, pH 7.5, 25°C); uncultured bacterium [Xu 2017]
- 0.0381 mM for ribostamycin (pH 6.0, 37°C, mutant enzyme H74A); Enterococcus faecium [Draker 2004]
- 0.0386 mM for neomycin (pH 6.0, 37°C, mutant enzyme Y147A); Enterococcus faecium [Draker 2004]
- 0.0399 mM for acetyl-CoA (pH 7.5, 37°C, mutant AAC(6')-Ie D99N); Enterococcus sp. [Boehr 2003]
- 0.04188 mM for lividomycin A (pH 8.0, 30°C); Streptomyces albulus [Hamano 2004]
- 0.0432 mM for neamine (pH 6.0, 37°C, mutant enzyme H74A); Enterococcus faecium [Draker 2004]
- 0.0435 mM for fortimicin A (pH 7.5, 37°C, mutant AAC(6')-Ie Y96F); Enterococcus sp. [Boehr 2003]
- 0.044 mM for acetyl-CoA (pH 7.5); Serratia marcescens [Kim 2006]
- 0.044 mM for isepamicin (pH not specified in the publication, temperature not specified in the publication); Stenotrophomonas maltophilia [Tada 2014]
- 0.0441 mM for amikacin (S 0.5 value, Hill coefficient 1.55, pH 8.0, 37°C); Acinetobacter haemolyticus [Stogios 2017]
- 0.0453 mM for acetyl-CoA (pH 7.5, 37°C, mutant AAC(6')-Ie D99A); Enterococcus sp. [Boehr 2003]
- 0.0489 mM for acetyl-CoA (pH 6.0, 37°C, mutant enzyme L76P); Enterococcus faecium [Draker 2004]
- 0.049 mM for 2'-N-ethyl netilmicin (S 0.5 value, Hill coefficient 1.39, pH 8.0, 37°C); Acinetobacter baumannii [Stogios 2017]
- 0.05 mM for amikacin (wild-type enzyme); Salmonella enterica [Magnet 2001]
- 0.05 mM for ribostamycin (wild-type enzyme); Salmonella enterica [Magnet 2001]
- 0.0553 mM for neomycin (pH 6.0, 37°C, mutant enzyme Y147F); Enterococcus faecium [Draker 2004]
- 0.057 mM for amikacin; Escherichia coli [Le Goffic 1974]
- 0.0573 mM for neomycin (pH 6.0, 37°C, mutant enzyme L76P); Enterococcus faecium [Draker 2004]
- 0.0582 mM for amikacin (pH 6.0, 37°C, mutant enzyme H74A); Enterococcus faecium [Draker 2004]
- 0.066 mM for tobramycin (wild-type enzyme); Salmonella enterica [Magnet 2001]
- 0.067 mM for Norfloxacin (AAC(6')-Ib-cr variant); Escherichia coli [Vetting 2008]
- 0.0682 mM for neamine (pH 6.0, 37°C, mutant enzyme L76P); Enterococcus faecium [Draker 2004]
- 0.0686 mM for n-butyryl-CoA (pH 8.0, 30°C, cosubstrate: sisomycin); Streptomyces albulus [Hamano 2004]
- 0.0693 mM for amikacin (wild-type enzyme); Enterococcus faecium [Chu 2008]
- 0.0693 mM for ribostamycin (isolated AAC(6') domain, pH 7.5, 25°C); Serratia marcescens [Green 2013]
- 0.07 mM for acetyl-CoA (reaction with tobramycin, mutant enzyme C109A/C70A); Salmonella enterica [Magnet 2001]
- 0.07 mM for Ciprofloxacin (AAC(6')-Ib-cr variant); Escherichia coli [Vetting 2008]
- 0.07 mM for fortimicin A (pH 7.5, 37°C, mutant AAC(6')-Ie D99E); Enterococcus sp. [Boehr 2003]
- 0.07 mM for netilmicin (pH not specified in the publication, temperature not specified in the publication); Stenotrophomonas maltophilia [Tada 2014]
- 0.0736 mM for acetyl-CoA (pH 7.5, 37°C, mutant AAC(6')-Ie Y96F); Enterococcus sp. [Boehr 2003]
- 0.075 mM for amikacin (mutant enzyme C109A); Salmonella enterica [Magnet 2001]
- 0.077 mM for gentamicin (pH 7.5, 37°C); Staphylococcus epidermidis [Culebras 1996]
- 0.077 mM for tobramycin (pH 6.5, 37°C); Staphylococcus epidermidis [Culebras 1996]
- 0.078 mM for neamine (pH 7.5, 37°C, wild-type AAC(6')-Ie); Enterococcus sp. [Boehr 2003]
- 0.079 mM for kanamycin A (pH 7.5, 37°C, mutant AAC(6')-Ie Y96F); Enterococcus sp. [Boehr 2003]
- 0.079 mM for kanamycin B (wild-type enzyme); Salmonella enterica [Magnet 2001]
- 0.086 mM for amikacin (pH not specified in the publication, temperature not specified in the publication); Serratia marcescens [Tada 2016]
- 0.0902 mM for kanamycin A (pH 7.5, 37°C, mutant AAC(6')-Ie D99N); Enterococcus sp. [Boehr 2003]
- 0.0996 mM for amikacin (S 0.5 value, Hill coefficient 1.26, pH 8.0, 37°C); Acinetobacter baumannii [Stogios 2017]
- 0.102 mM for kanamycin A (pH 7.5, 37°C, mutant AAC(6')-Ie D99E); Enterococcus sp. [Boehr 2003]
- 0.104 mM for isepamicin (S 0.5 value, Hill coefficient 1.45, pH 8.0, 37°C); Acinetobacter haemolyticus [Stogios 2017]
- 0.105 mM for kanamycin A (wild-type enzyme); Salmonella enterica [Magnet 2001]
- 0.107 mM for ribostamycin (pH 6.0, 37°C, mutant enzyme L76P); Enterococcus faecium [Draker 2004]
- 0.108 mM for acetyl-CoA (AAC(6')-Ib-cr variant); Escherichia coli [Vetting 2008]
- 0.109 mM for ribostamycin (pH 6.0, 37°C, mutant enzyme Y147A); Enterococcus faecium [Draker 2004]
- 0.11 mM for kanamycin A (pH 6.0, 37°C, mutant enzyme Y147A); Enterococcus faecium [Draker 2004]
- 0.111 mM for isepamicin (S 0.5 value, Hill coefficient 1.48, pH 8.0, 37°C); Acinetobacter baumannii [Stogios 2017]
- 0.112 mM for amikacin; Mycobacterium tuberculosis [Zaunbrecher 2009]
- 0.127 mM for amikacin (isolated AAC(6') domain, pH 7.5, 25°C); Serratia marcescens [Green 2013]
- 0.136 mM for tobramycin (pH 6.0, 37°C, mutant enzyme Y147F); Enterococcus faecium [Draker 2004]
- 0.146 mM for tobramycin (pH 6.0, 37°C, mutant enzyme L76P); Enterococcus faecium [Draker 2004]
- 0.147 mM for acetyl-CoA (isolated AAC(6') domain, pH 7.5, 25°C); Serratia marcescens [Green 2013]
- 0.147 mM for tobramycin (pH 6.0, 37°C, mutant enzyme Y147A); Enterococcus faecium [Draker 2004]
- 0.15 mM for neamine (pH 6.0, 37°C, mutant enzyme Y147F); Enterococcus faecium [Draker 2004]
- 0.154 mM for acetyl-CoA (pH 6.0, 37°C, mutant enzyme E72A); Enterococcus faecium [Draker 2004]
- 0.154 mM for kanamycin; Mycobacterium tuberculosis [Zaunbrecher 2009]
- 0.169 mM for neamine (pH 6.0, 37°C, mutant enzyme Y147A); Enterococcus faecium [Draker 2004]
- 0.215 mM for acetyl-CoA (full length enzyme, pH 7.5, 25°C); Serratia marcescens [Green 2013]
- 0.216 mM for tobramicin (pH 5.5, 37°C); Staphylococcus epidermidis [Culebras 1996]
- 0.229 mM for neamine (pH 7.5, 37°C, mutant AAC(6')-Ie D99E); Enterococcus sp. [Boehr 2003]
- 0.25 mM for neomycin C (mutant enzyme C109A/C70A); Salmonella enterica [Magnet 2001]
- 0.259 mM for netilmicin (pH 7.5, 37°C); Staphylococcus epidermidis [Culebras 1996]
- 0.27 mM for propionyl-CoA (reaction with tobramycin, wild-type enzyme); Salmonella enterica [Magnet 2001]
- 0.297 mM for gentamicin (pH 6.5, 37°C); Staphylococcus epidermidis [Culebras 1996]
- 0.301 mM for ribostamycin (pH 6.0, 37°C, mutant enzyme E72A); Enterococcus faecium [Draker 2004]
- 0.306 mM for ribostamycin (pH 6.0, 37°C, mutant enzyme Y147F); Enterococcus faecium [Draker 2004]
- 0.313 mM for amikacin (pH 7.5); Serratia marcescens [Kim 2006]
- 0.322 mM for kanamycin (pH not specified in the publication, temperature not specified in the publication); Serratia marcescens [Tada 2016]
- 0.324 mM for paromomycin (pH 7.5, 37°C, wild-type AAC(6')-Ie); Enterococcus sp. [Boehr 2003]
- 0.326 mM for neamine (pH 7.5, 37°C, mutant AAC(6')-Ie Y96F); Enterococcus sp. [Boehr 2003]
- 0.34 mM for kanamycin A (pH 6.0, 37°C, mutant enzyme Y147F); Enterococcus faecium [Draker 2004]
- 0.346 mM for kanamycin (K 0.5 value, Hill coefficient 0.62, pH 7.5, 25°C); uncultured bacterium [Xu 2017]
- 0.364 mM for amikacin (pH 6.5, 37°C); Staphylococcus epidermidis [Culebras 1996]
- 0.38 mM for amikacin (pH 6.0, 37°C, mutant enzyme E72A); Enterococcus faecium [Draker 2004]
- 0.399 mM for arbekacin (pH not specified in the publication, temperature not specified in the publication); Serratia marcescens [Tada 2016]
- 0.404 mM for isepamicin (pH not specified in the publication, temperature not specified in the publication); Serratia marcescens [Tada 2016]
- 0.443 mM for neamine (pH 7.5, 37°C, mutant AAC(6')-Ie D99A); Enterococcus sp. [Boehr 2003]
- 0.46 mM for netilmicin (mutant enzyme C109A/C70A); Salmonella enterica [Magnet 2001]
- 0.47 mM for neomycin (pH not specified in the publication, temperature not specified in the publication); Serratia marcescens [Tada 2016]
- 0.482 mM for neamine (pH 6.0, 37°C, mutant enzyme E72A); Enterococcus faecium [Draker 2004]
- 0.509 mM for neamine (pH 7.5, 37°C, mutant AAC(6')-Ie D99N); Enterococcus sp. [Boehr 2003]
- 0.53 mM for neomycin A; Salmonella enterica [Magnet 2001]
- 0.54 mM for tobramycin (mutant enzyme C109A/C70A); Salmonella enterica [Magnet 2001]
- 0.571 mM for amikacin (pH 5.5, 37°C); Staphylococcus epidermidis [Culebras 1996]
- 0.58 mM for malonyl-CoA (pH 8.0, 30°C, cosubstrate: sisomycin); Streptomyces albulus [Hamano 2004]
- 0.582 mM for dibekacin (pH not specified in the publication, temperature not specified in the publication); Serratia marcescens [Tada 2016]
- 0.62 mM for tobramycin (pH 6.0, 37°C, mutant enzyme L76A); Enterococcus faecium [Draker 2004]
- 0.653 mM for gentamicin (pH 5.5, 37°C); Staphylococcus epidermidis [Culebras 1996]
- 0.771 mM for kanamycin A (pH 7.5, 37°C, mutant AAC(6')-Ie D99A); Enterococcus sp. [Boehr 2003]
- 0.771 mM for paromomycin (pH 7.5, 37°C, mutant AAC(6')-Ie Y96F); Enterococcus sp. [Boehr 2003]
- 0.82 mM for malonyl-CoA (reaction with tobramycin, wild-type enzyme); Salmonella enterica [Magnet 2001]
- 0.9 mM for kanamycin B (mutant enzyme C109A/C70A); Salmonella enterica [Magnet 2001]
- 1.15 mM for tobramycin (pH 6.0, 37°C, mutant enzyme E72A); Enterococcus faecium [Draker 2004]
- 2.19 mM for amikacin (pH 6.0, 37°C, mutant enzyme Y147F); Enterococcus faecium [Draker 2004]
- 2.44 mM for netilmicin (pH 6.5, 37°C); Staphylococcus epidermidis [Culebras 1996]
- 3.49 mM for kanamycin A (pH 6.0, 37°C, mutant enzyme E72A); Enterococcus faecium [Draker 2004]
- 9.3 mM for butyryl-CoA (reaction with tobramycin, wild-type enzyme); Salmonella enterica [Magnet 2001]

kcat:
- 0.0002 s-1 for fortimicin A (pH 7.5, 37°C, mutant AAC(6')-Ie D99A); Enterococcus sp. [Boehr 2003]
- 0.0004 s-1 for paromomycin (pH 7.5, 37°C, mutant AAC(6')-Ie D99E); Enterococcus sp. [Boehr 2003]
- 0.0008 s-1 for fortimicin A (pH 7.5, 37°C, mutant AAC(6')-Ie D99N); Enterococcus sp. [Boehr 2003]
- 0.001 s-1 for neomycin (pH 6.0, 37°C, mutant enzyme Y147A); Enterococcus faecium [Draker 2004]
- 0.0019 s-1 for poly-L-Lys (pH 7.5, 37°C); Enterococcus faecium [Wybenga-Groot 1999]
- 0.002 s-1 for neamine (pH 6.0, 37°C, mutant enzyme L76P); Enterococcus faecium [Draker 2004]
- 0.003 s-1 for amikacin (pH 6.0, 37°C, mutant enzyme Y147F); Enterococcus faecium [Draker 2004]
- 0.004 s-1 for neamine (pH 6.0, 37°C, mutant enzyme Y147A); Enterococcus faecium [Draker 2004]
- 0.004 s-1 for tobramycin (pH 6.0, 37°C, mutant enzyme Y147A); Enterococcus faecium [Draker 2004]
- 0.006 s-1 for fortimicin A (pH 7.5, 37°C, mutant AAC(6')-Ie D99E); Enterococcus sp. [Boehr 2003]
- 0.01 s-1 for acetyl-CoA (pH 6.0, 37°C, mutant enzyme Y147A); Enterococcus faecium [Draker 2004]
- 0.01 s-1 for kanamycin A (pH 6.0, 37°C, mutant enzyme Y147A); Enterococcus faecium [Draker 2004]
- 0.01 s-1 for ribostamycin (pH 6.0, 37°C, mutant enzyme L76P); Enterococcus faecium [Draker 2004]
- 0.01 s-1 for tobramycin (pH 6.0, 37°C, mutant enzyme L76P); Enterococcus faecium [Draker 2004]
- 0.016 s-1 for gentamicin (pH 8.0, 37°C); Acinetobacter baumannii [Stogios 2017]
- 0.02 s-1 for ribostamycin (pH 6.0, 37°C, mutant enzyme Y147A); Enterococcus faecium [Draker 2004]
- 0.021 s-1 for arbekacin (pH 8.0, 37°C); Acinetobacter baumannii [Stogios 2017]
- 0.022 s-1 for tobramicin (pH 8.0, 37°C); Acinetobacter baumannii [Stogios 2017]
- 0.026 s-1 for paromomycin (pH 7.5, 37°C, mutant AAC(6')-Ie Y96F); Enterococcus sp. [Boehr 2003]
- 0.028 s-1 for neamine (pH 7.5, 37°C, mutant AAC(6')-Ie D99N); Enterococcus sp. [Boehr 2003]
- 0.029 s-1 for neamine (pH 7.5, 37°C, mutant AAC(6')-Ie D99A); Enterococcus sp. [Boehr 2003]
- 0.03 s-1 for amikacin (pH 6.0, 37°C, mutant enzyme L76A); Enterococcus faecium [Draker 2004]
- 0.03 s-1 for kanamycin A (pH 6.0, 37°C, mutant enzyme Y147F); Enterococcus faecium [Draker 2004]
- 0.033 s-1 for kanamycin A (pH 7.5, 37°C, mutant AAC(6')-Ie D99A); Enterococcus sp. [Boehr 2003]
- 0.035 s-1 for acetyl-CoA (pH 7.5, 37°C, mutant AAC(6')-Ie D99A); Enterococcus sp. [Boehr 2003]
- 0.038 s-1 for kanamycin A (pH 7.5, 37°C, mutant AAC(6')-Ie D99N); Enterococcus sp. [Boehr 2003]
- 0.04 s-1 for amikacin (pH 6.0, 37°C, mutant enzyme H74A); Enterococcus faecium [Draker 2004]
- 0.04 s-1 for dibekacin (pH 8.0, 37°C); Acinetobacter baumannii [Stogios 2017]
- 0.04 s-1 for kanamycin (pH not specified in the publication, temperature not specified in the publication); Stenotrophomonas maltophilia [Tada 2014]
- 0.04 s-1 for neomycin (pH 6.0, 37°C, mutant enzyme L76P); Enterococcus faecium [Draker 2004]
- 0.04 s-1 for ribostamycin (pH 8.0, 37°C); Acinetobacter baumannii [Stogios 2017]
- 0.046 s-1 for ribostamycin (pH 6.0, 37°C, mutant enzyme W164A); Enterococcus faecium [Draker 2003]
- 0.048 s-1 for neamine (pH 6.0, 37°C, mutant enzyme W164A); Enterococcus faecium [Draker 2003]
- 0.05 s-1 for amikacin (pH 6.0, 37°C, mutant enzyme E72A); Enterococcus faecium [Draker 2004]
- 0.05 s-1 for amikacin (pH 7.5); Serratia marcescens [Kim 2006]
- 0.05 s-1 for isepamicin (pH not specified in the publication, temperature not specified in the publication); Stenotrophomonas maltophilia [Tada 2014]
- 0.05 s-1 for kanamycin A (pH 6.0, 37°C, mutant enzyme H74A); Enterococcus faecium [Draker 2004]
- 0.05 s-1 for neamine (pH 6.0, 37°C, mutant enzyme Y147F); Enterococcus faecium [Draker 2004]
- 0.051 s-1 for sisomicin (pH 8.0, 37°C); Acinetobacter baumannii [Stogios 2017]
- 0.055 s-1 for gentamicin (pH 8.0, 37°C); Acinetobacter haemolyticus [Stogios 2017]
- 0.057 s-1 for neomycin C (pH 8.0, 37°C); Acinetobacter haemolyticus [Stogios 2017]
- 0.059 s-1 for paromomycin (pH 7.5, 37°C, wild-type AAC(6')-Ie); Enterococcus sp. [Boehr 2003]
- 0.06 s-1 for acetyl-CoA (pH 6.0, 37°C, mutant enzyme L76P); Enterococcus faecium [Draker 2004]
- 0.06 s-1 for kanamycin B (pH 8.0, 37°C); Acinetobacter baumannii [Stogios 2017]
- 0.06 s-1 for neomycin C (pH 8.0, 37°C); Acinetobacter baumannii [Stogios 2017]
- 0.066 s-1 for neamine (pH 7.5, 37°C, mutant AAC(6')-Ie D99E); Enterococcus sp. [Boehr 2003]
- 0.07 s-1 for acetyl-CoA (pH 6.0, 37°C, mutant enzyme Y147F); Enterococcus faecium [Draker 2004]
- 0.07 s-1 for neomycin (pH 6.0, 37°C, mutant enzyme Y147F); Enterococcus faecium [Draker 2004]
- 0.072 s-1 for ribostamycin (pH 8.0, 37°C); Acinetobacter haemolyticus [Stogios 2017]
- 0.077 s-1 for arbekacin (pH 8.0, 37°C); Acinetobacter haemolyticus [Stogios 2017]
- 0.08 s-1 for kanamycin A (pH 6.0, 37°C, mutant enzyme W164A); Enterococcus faecium [Draker 2003]
- 0.08 s-1 for tobramycin (pH not specified in the publication, temperature not specified in the publication); Stenotrophomonas maltophilia [Tada 2014]
- 0.085 s-1 for tobramicin (pH 8.0, 37°C); Acinetobacter haemolyticus [Stogios 2017]
- 0.097 s-1 for 2'-N-ethylnetilmicin (pH 8.0, 37°C); Acinetobacter haemolyticus [Stogios 2017]
- 0.098 s-1 for 2'-N-ethyl netilmicin (pH 8.0, 37°C); Acinetobacter baumannii [Stogios 2017]
- 0.1 s-1 for tobramycin (pH 6.0, 37°C, mutant enzyme Y147F); Enterococcus faecium [Draker 2004]
- 0.106 s-1 for amikacin (pH 6.0, 37°C); Enterococcus faecium [Wright 1997]
- 0.107 s-1 for butirosin A (pH 8.0, 37°C); Acinetobacter haemolyticus [Stogios 2017]
- 0.11 s-1 for acetyl-CoA (pH 7.5, 37°C, mutant AAC(6')-Ie D99E); Enterococcus sp. [Boehr 2003]
- 0.11 s-1 for amikacin (pH 6.0, 37°C, wild-type enzyme); Enterococcus faecium [Draker 2004]
- 0.11 s-1 for amikacin (pH not specified in the publication, temperature not specified in the publication); Stenotrophomonas maltophilia [Tada 2014]
- 0.113 s-1 for butirosin A (pH 8.0, 37°C); Acinetobacter baumannii [Stogios 2017]
- 0.12 s-1 for ribostamycin (pH 6.0, 37°C, mutant enzyme Y147F); Enterococcus faecium [Draker 2004]
- 0.127 s-1 for dibekacin (pH 8.0, 37°C); Acinetobacter haemolyticus [Stogios 2017]
- 0.13 s-1 for sisomicin (pH 8.0, 37°C); Acinetobacter haemolyticus [Stogios 2017]
- 0.135 s-1 for neomycin C (pH 6.0, 37°C, mutant enzyme W164A); Enterococcus faecium [Draker 2003]
- 0.15 s-1 for neamine (pH 6.0, 37°C, mutant enzyme H74A); Enterococcus faecium [Draker 2004]
- 0.15 s-1 for ribostamycin (pH 6.0, 37°C, mutant enzyme L76A); Enterococcus faecium [Draker 2004]
- 0.16 s-1 for neomycin (pH 6.0, 37°C, mutant enzyme L76A); Enterococcus faecium [Draker 2004]
- 0.16 s-1 for sisomicin (pH not specified in the publication, temperature not specified in the publication); Stenotrophomonas maltophilia [Tada 2014]
- 0.17 s-1 for acetyl-CoA (pH 7.5, 37°C, mutant AAC(6')-Ie D99N); Enterococcus sp. [Boehr 2003]
- 0.173 s-1 for acetyl-CoA (pH 6.0, 37°C, mutant enzyme W164A); Enterococcus faecium [Draker 2003]
- 0.18 s-1 for acetyl-CoA (pH 6.0, 37°C, mutant enzyme H74A); Enterococcus faecium [Draker 2004]
- 0.181 s-1 for kanamycin B (pH 8.0, 37°C); Acinetobacter haemolyticus [Stogios 2017]
- 0.19 s-1 for kanamycin A (pH 7.5, 37°C, mutant AAC(6')-Ie D99E); Enterococcus sp. [Boehr 2003]
- 0.19 s-1 for neomycin (pH 6.0, 37°C, mutant enzyme H74A); Enterococcus faecium [Draker 2004]

Enzyme: EC 2.3.1.82: aminoglycoside 6'-N-acetyltransferase.

References:
[Le Goffic 1974] Le Goffic, F.; Martel, A. Resistance to aminosides induced by an isoenzyme, kanamycin acetyltransferase (1974), Biochimie, 56, 893-897.
[Meyer 1985] Meyer, J.F.; Wiedemann, B. Characterization of aminoglycoside 6-N-acetyltransferases [AAC(6)] from gram-negative bacteria and Streptomyces kanamyceticus (1985), J. Antimicrob. Chemother., 15, 271-282.
[Wybenga-Groot 1999] Wybenga-Groot, L.E.; Draker, K.a.; Wright, G.D.; Berghuis, A.M. Crystal structure of an aminoglycoside 6'-N-acetyltransferase: defining the GCN5-related N-acetyltransferase superfamily fold (1999), Structure, 7, 497-507.
[Culebras 1996] Culebras, E.; Martinez, J.L.; Baquero, F.; Perez-Diaz, J.C. pH Modulation of aminoglycoside resistance in Staphylococcus epidermidis harboring 6'-N-aminoglycoside acetyltransferase (1996), J. Antimicrob. Chemother., 37, 881-889.
[Wright 1997] Wright, G.D.; Ladak, P. Overexpression and characterization of the chromosomal aminoglycoside 6'-N-acetyltransferase from Enterococcus faecium (1997), Antimicrob. Agents Chemother., 41, 956-960.
[Magnet 2001] Magnet, S.; Lambert, T.; Courvalin, P.; Blanchard, J.S. Kinetic and mutagenic characterization of the chromosomally encoded Salmonella enterica AAC(6')-Iy aminoglycoside N-acetyltransferase (2001), Biochemistry, 40, 3700-3709.
[Draker 2003] Draker, K.A.; Northrop, D.B.; Wright, G.D. Kinetic mechanism of the GCN5-related chromosomal aminoglycoside acetyltransferase AAC(6')-Ii from Enterococcus faecium: evidence of dimer subunit cooperativity (2003), Biochemistry, 42, 6565-6574.
[Draker 2004] Draker, K.A.; Wright, G.D. Molecular mechanism of the enterococcal aminoglycoside 6'-N-acetyltransferase': role of GNAT-conserved residues in the chemistry of antibiotic inactivation (2004), Biochemistry, 43, 446-454.
[Hamano 2004] Hamano, Y.; Hoshino, Y.; Nakamori, S.; Takagi, H. Overexpression and characterization of an aminoglycoside 6'-N-acetyltransferase with broad specificity from an epsilon-poly-L-lysine producer, Streptomyces albulus IFO14147 (2004), J. Biochem., 136, 517-524.
[Boehr 2003] Boehr, D.D.; Jenkins, S.I.; Wright, G.D. The molecular basis of the expansive substrate specificity of the antibiotic resistance enzyme aminoglycoside acetyltransferase-6'-aminoglycoside phosphotransferase-2". The role of Asp-99 as an active site base important for acetyl transfer (2003), J. Biol. Chem., 278, 12873-12880.
[Kim 2006] Kim, C.; Hesek, D.; Zajicek, J.; Vakulenko, S.B.; Mobashery, S. Characterization of the bifunctional aminoglycoside-modifying enzyme ANT(3)-Ii/AAC(6)-IId from Serratia marcescens (2006), Biochemistry, 45, 8368-8377.
[Kim 2007] Kim, C.; Villegas-Estrada, A.; Hesek, D.; Mobashery, S. Mechanistic characterization of the bifunctional aminoglycoside-modifying enzyme AAC(3)-Ib/AAC(6)-Ib from Pseudomonas aeruginosa (2007), Biochemistry, 46, 5270-5282.
[Chu 2008] Chu, X.; Wu, L.; Liu, X.; Li, N.; Li, D. Detection of broad-spectrum aminoglycoside antibiotics through fluorescence-labeling aminoglycoside acetyltransferase(6)-Ii (2008), Anal. Biochem., 376, 144-150.
[Vetting 2008] Vetting, M.W.; Park, C.H.; Hegde, S.S.; Jacoby, G.A.; Hooper, D.C.; Blanchard, J.S. Mechanistic and structural analysis of aminoglycoside N-acetyltransferase AAC(6)-Ib and its bifunctional, fluoroquinolone-active AAC(6)-Ib-cr variant (2008), Biochemistry, 47, 9825-9835.
[Zaunbrecher 2009] Zaunbrecher, M.A.; Sikes, R.D.; Metchock, B.; Shinnick, T.M.; Posey, J.E. Overexpression of the chromosomally encoded aminoglycoside acetyltransferase eis confers kanamycin resistance in Mycobacterium tuberculosis (2009), Proc. Natl. Acad. Sci. USA, 106, 20004-20009.
[Lin 2014] Lin, D.L.; Tran, T.; Alam, J.Y.; Herron, S.R.; Ramirez, M.S.; Tolmasky, M.E. Inhibition of aminoglycoside 6-N-acetyltransferase type Ib by zinc: reversal of amikacin resistance in Acinetobacter baumannii and Escherichia coli by a zinc ionophore (2014), Antimicrob. Agents Chemother., 58, 4238-4241.
[Tada 2014] Tada, T.; Miyoshi-Akiyama, T.; Dahal, R.K.; Mishra, S.K.; Shimada, K.; Ohara, H.; Kirikae, T.; Pokhrel, B.M. Identification of a novel 6-N-aminoglycoside acetyltransferase, AAC(6)-Iak, from a multidrug-resistant clinical isolate of Stenotrophomonas maltophilia (2014), Antimicrob. Agents Chemother., 58, 6324-6327.
[Li 2015] Li, Y.; Green, K.D.; Johnson, B.R.; Garneau-Tsodikova, S. Inhibition of aminoglycoside acetyltransferase resistance enzymes by metal salts (2015), Antimicrob. Agents Chemother., 59, 4148-4156.
[Chiem 2015] Chiem, K.; Fuentes, B.A.; Lin, D.L.; Tran, T.; Jackson, A.; Ramirez, M.S.; Tolmasky, M.E. Inhibition of aminoglycoside 6-N-acetyltransferase type Ib-mediated amikacin resistance in Klebsiella pneumoniae by zinc and copper pyrithione (2015), Antimicrob. Agents Chemother., 59, 5851-5853.
[Green 2013] Green, K.; Garneau-Tsodikova, S. Domain dissection and characterization of the aminoglycoside resistance enzyme ANT(3'')-Ii/AAC(6')-IId from Serratia marcescens (2013), Biochimie, 95, 1319-1325.
[Lin 2013] Lin, D.L.; Tran, T.; Adams, C.; Alam, J.Y.; Herron, S.R.; Tolmasky, M.E. Inhibitors of the aminoglycoside 6-N-acetyltransferase type Ib [AAC(6)-Ib] identified by in silico molecular docking (2013), Bioorg. Med. Chem. Lett., 23, 5694-5698.
[Stogios 2017] Stogios, P.; Kuhn, M.; Evdokimova, E.; Law, M.; Courvalin, P.; Savchenko, A. Structural and biochemical characterization of Acinetobacter spp. aminoglycoside acetyltransferases highlights functional and evolutionary variation among antibiotic resistance enzymes (2017), ACS Infect. Dis., 3, 132-143 .
[Xu 2017] Xu, Z.; Stogios, P.J.; Quaile, A.T.; Forsberg, K.J.; Patel, S.; Skarina, T.; Houliston, S.; Arrowsmith, C.; Dantas, G.; Savchenko, A. Structural and functional survey of environmental aminoglycoside acetyltransferases reveals functionality of resistance enzymes (2017), ACS Infect. Dis., 3, 653-665 .
[Chiem 2016] Chiem, K.; Jani, S.; Fuentes, B.; Lin, D.; Rasche, M.; Tolmasky, M. Identification of an inhibitor of the aminoglycoside 6'-N-acetyltransferase type Ib [AAC(6')-Ib] by glide molecular docking (2016), MedChemComm, 7, 184-189 .
[Tada 2016] Tada, T.; Miyoshi-Akiyama, T.; Shimada, K.; Dahal, R.; Mishra, S.; Ohara, H.; Kirikae, T.; Pokhrel, B. A novel 6'-N-aminoglycoside acetyltransferase, AAC(6)-Ial, from a clinical isolate of Serratia marcescens (2016), Microb. Drug Resist., 22, 103-108 .